# phosphate transport system ATP-binding protein
KEGG ortholog K02036
Symbol: pstB
EC: 7.3.2.1

[Pathways]
ABC transporters (map02010)

[Functional classification]
KEGG Orthology (KO) > Brite Hierarchies > Protein families: signaling and cellular processes > Transporters
Enzymes > 7. Translocases > 7.3  Catalysing the translocation of inorganic anions and their chelates > 7.3.2  Linked to the hydrolysis of a nucleoside triphosphate > 7.3.2.1  ABC-type phosphate transporter
Transporters > ABC transporters, prokaryotic type > Phosphate and amino acid transporters > Phosphate transporter

[Genes in model organisms]
Escherichia coli K-12 MG1655: pstB
Bacillus subtilis subsp. subtilis 168: pstBB, pstBA
Mycobacterium tuberculosis H37Rv: phoT, pstB
Pseudomonas aeruginosa PAO1: pstB
Synechocystis sp. PCC 6803: pstB

[Cross-references]
COG: COG1117
GO: 0015415
TC: 3.A.1.7

[References]
Braibant M et al. Identification of a second Mycobacterium tuberculosis gene cluster encoding proteins of an ABC phosphate transporter. FEBS Lett 394:206-12 (1996) PMID:8843165
Nikata T et al. Molecular analysis of the phosphate-specific transport (pst) operon of Pseudomonas aeruginosa. Mol Gen Genet 250:692-8 (1996) PMID:8628229
Lefevre P et al. Three different putative phosphate transport receptors are encoded by the Mycobacterium tuberculosis genome and are present at the surface of Mycobacterium bovis BCG. J Bacteriol 179:2900-6 (1997) PMID:9139906
Braibant M et al. A Mycobacterium tuberculosis gene cluster encoding proteins of a phosphate transporter homologous to the Escherichia coli Pst system. Gene 176:171-6 (1996) PMID:8918249
Webb DC et al. Mutational analysis of the Escherichia coli phosphate-specific transport system, a member of the traffic ATPase (or ABC) family of membrane transporters. A role for proline residues in transmembrane helices. J Biol Chem 267:24661-8 (1992) PMID:1447208
